SBML model, repository matthiaskoenig/sbmlutils: zca.ode

XPP model
This model was converted from XPP ode format to SBML using sbmlutils-0.1.5a6.
# Excitatory cortical neurons, 0 [Ca]. # number Cm=1.0 number pms=3,pns=4 number VNa=55.0,t_tauh=-40.5,t_taun=-27.0 number thetaa=-50.0,sigmaa=20.0,thetab=-80.0,sigmab=-6.0,tauBs=15.0 number sigmam=9.5,sigmah=-7.0,sigman=10.0,sigmaz=5.0,sigmak=7 # p gNa=35.0,gKdr=6.0,gL=0.05,Iapp=0.661914 p gA=1.4,gNaP=0.3,gZ=1.0 p thetaz=-39.0,tauZs=75.0 p phi=10.0, thetah=-45.0 p thetam=-30.0,thetan=-35.0,thetap=-47.0,sigmap=3.0 p VK=-90.0,VL=-70.0 # GAMMAF(VV,theta,sigma)=1.0/(1.0+exp(-(VV-theta)/sigma)) #ZFUNC(AA,CA,zz)=1/(1+(AA^zz/CA^zz)) # VVs'=(-gL*(VVs-VL)-INa-INaP-IKdr-IA-Iz+Iappx)/Cm hhs'=phi*(GAMMAF(VVs,thetah,sigmah)-hhs)/(1.0+7.5*GAMMAF(VVs,t_tauh,-6.0)) nns'=phi*(GAMMAF(VVs,thetan,sigman)-nns)/(1.0+5.0*GAMMAF(VVs,t_taun,-15.0)) bbs'=(GAMMAF(VVs,thetab,sigmab)-bbs)/tauBs zzs'=(GAMMAF(VVs,thetaz,sigmaz)-zzs)/tauZs # Iappx=Iapp #Iappx=if(t<=3.0)then(Iapp)else(0.0) Minfs=GAMMAF(VVs,thetam,sigmam) Pinfs=GAMMAF(VVs,thetap,sigmap) Ainfs=GAMMAF(VVs,thetaa,sigmaa) # INa=gNa*(Minfs^pms)*hhs*(VVs-VNa) INaP=gNaP*Pinfs*(VVs-VNa) IKdr=gKdr*(nns^pns)*(VVs-VK) IA=gA*Ainfs^3*bbs*(VVs-VK) Iz=gZ*zzs*(VVs-VK) # VVs(0)=-71.81327 hhs(0)=0.98786 nns(0)=0.02457 bbs(0)=0.203517 zzs(0)=0.00141 # @ MAXSTOR=800000 @ BACK=Black @ XP=T @ YP=VVs @ AXES=2 @ TOTAL=500.0 @ DT=0.05 @ NJMP=1 @ T0=0.0 @ TRANS=0.0 @ NMESH=40 @ METH=rungekutta @ DTMIN=0.001 @ DTMAX=1.0 @ TOLER=0.00001 @ BOUND=10000.0 @ DELAY=0 @ XLO=0.0, XHI=500.0, YLO=-90.0, YHI=30.0 @ NTST=50,NMAX=2000,NPR=50 @ DS=0.02,DSMIN=0.001,DSMAX=0.5 @ PARMIN=-10,PARMAX=50,NORMMIN=0.0,NORMMAX=10000.0 @ AUTOVAR=VVs1,AUTOXMIN=-10.0,AUTOXMAX=50.0,AUTOYMIN=-90.0,AUTOYMAX=50.0 done
This file has been produced by sbmlutils.
Copyright © 2017 Matthias Koenig
Redistribution and use of any part of this model, with or without modification, are permitted provided that the following conditions are met:
Redistributions of this SBML file must retain the above copyright notice, this list of conditions and the following disclaimer.
Redistributions in a different form must reproduce the above copyright notice, this list of conditions and the following disclaimer in the documentation and/or other materials provided with the distribution.


Rules and equations
- d(vvs)/dt = ((-gl) * (vvs - vl) - ina - inap - ikdr - ia - iz + iappx) / cm
- d(hhs)/dt = phi * (gammaf(vvs, thetah, sigmah) - hhs) / (1 + 7.5 * gammaf(vvs, t_tauh, -6))
- d(nns)/dt = phi * (gammaf(vvs, thetan, sigman) - nns) / (1 + 5 * gammaf(vvs, t_taun, -15))
- d(bbs)/dt = (gammaf(vvs, thetab, sigmab) - bbs) / taubs
- d(zzs)/dt = (gammaf(vvs, thetaz, sigmaz) - zzs) / tauzs
- iappx = iapp
- minfs = gammaf(vvs, thetam, sigmam)
- pinfs = gammaf(vvs, thetap, sigmap)
- ainfs = gammaf(vvs, thetaa, sigmaa)
- ina = gna * minfs^pms * hhs * (vvs - vna)
- inap = gnap * pinfs * (vvs - vna)
- ikdr = gkdr * nns^pns * (vvs - vk)
- ia = ga * ainfs^3 * bbs * (vvs - vk)
- iz = gz * zzs * (vvs - vk)
- t = time

Functions
- max(x, y) = {x if x > y; otherwise y}
- min(x, y) = {x if x < y; otherwise y}
- heav(x) = {0 if x < 0; 0.5 if x = 0; 1 if x > 0}
- mod(x, y) = {x - y * ceiling(x / y) if x < 0 xor y < 0; otherwise x - y * floor(x / y)}
- gammaf(vv, theta, sigma) = 1 / (1 + exp((-(vv - theta)) / sigma))

Parameters
cm = 1; pms = 3; pns = 4; vna = 55; t_tauh = -40.5; t_taun = -27; thetaa = -50; sigmaa = 20; thetab = -80; sigmab = -6; taubs = 15; sigmam = 9.5
sigmah = -7; sigman = 10; sigmaz = 5; sigmak = 7; gna = 35; gkdr = 6; gl = 0.05; iapp = 0.661914; ga = 1.4; gnap = 0.3; gz = 1; thetaz = -39
tauzs = 75; phi = 10; thetah = -45; thetam = -30; thetan = -35; thetap = -47; sigmap = 3; vk = -90; vl = -70; vvs = -71.8133; hhs = 0.98786; nns = 0.02457
bbs = 0.203517; zzs = 0.00141